perchlorate reduction

Source: MetaCyc pathway diagram

Processes:
1. 2 A(H2) + perchlorate => 2 H2O + 2 A + H+ + chlorite
   catalysed by: perchlorate reductase (PcrB, PcrA, PcrC)
2. chlorite => chloride + O2
   catalysed by: Cld (needs or is activated by heme b [outer membrane-bounded periplasmic space]) (inhibited by hydrogen cyanide [outer membrane-bounded periplasmic space], azide [outer membrane-bounded periplasmic space]); Cld

Identifier: PWY-6530
